Reaction: 5,6-Indolequinone-2-carboxylic acid <=> Eumelanin
KEGG reaction R06612

Equation
5,6-Indolequinone-2-carboxylic acid <=> Eumelanin

Compounds
  Eumelanin (C17937, C16H8N2O4R2)
  5,6-Indolequinone-2-carboxylic acid (C17938, C9H5NO4)

Pathways
  Tyrosine metabolism (map00350)
  Metabolic pathways (map01100)
